Curated chemical-gene interactions, Comparative Toxicogenomics Database
Organism: Homo sapiens

Interactions in context:
- the compound promotes the reaction [Cholesterol Esters results in increased cleavage of CASP3 protein] (PMID 28275691)
- the compound promotes the reaction [Cholesterol Esters results in increased expression of MAP1LC3B protein modified form] (PMID 28275691)
- the compound promotes the reaction [Cholesterol Esters results in increased expression of SQSTM1 protein] (PMID 28275691)

Effects on cell and tissue processes:
- the compound results in decreased positive regulation of cholesterol metabolic process, in Hep G2 Cells (PMID 28275691)
- [the compound results in decreased positive regulation of cholesterol metabolic process] which results in decreased abundance of Cholesterol Esters, in Hep G2 Cells (PMID 28275691)
- [the compound results in decreased positive regulation of cholesterol metabolic process] which results in increased abundance of Cholesterol, in Hep G2 Cells (PMID 28275691)

Compound: SAN 58035 (MeSH C040256)
